This figure illustrates the role of glutaminolysis in various diseases, including neurodegenerative disorders, autoimmune conditions, kidney diseases, and cardiovascular diseases
Glutamine Metabolism: Molecular Regulation, Biological Functions, and Diseases. Mudasir A. Kumar, et al. MedComm (2020). 2025 Jul;6(7). PMC12188105, F3

This figure illustrates the role of glutaminolysis in various diseases, including neurodegenerative disorders, autoimmune conditions, kidney diseases, and cardiovascular diseases. Key metabolic alterations in glutamate and glutamine pathways are highlighted, showcasing their impact on cellular function and disease progression. The potential therapeutic targets within these pathways are also emphasized, suggesting avenues for future research and treatment. Overall, glutaminolysis emerges as a critical factor influencing disease mechanisms across multiple biological systems

Text mining of the figure suggests these Homo sapiens genes: HK2, KCNA5, KIF2A, KLK2, HOOK2, PAH, GLS, GLS2
